SynGO synapse annotation of Vti1b
GO-CAM causal activity model. Organism: Rattus norvegicus.
Rationale: Figure 5, 7: Biochemical fractions prepared from rat brain homogenate showed that Vti1a and Vti1b are both present in synaptosomal fractions. Where Vti1a was also present in synaptic vesicle fractions (and confirmed with electron microscopy), Vti1b was barely detectable in SVs. This suggests some Vti1b could be localized to synaptic vesicles, but the majority of synaptic Vti1b is not. This was later confirmed by mass-spectrometry, where Vti1b was detected in P2 but only sparingly in SV fractions (PMID:33376223). Figure 8: immunoisolations from rat brain homogenate showed that Vti1b could be immunoisolated with synaptobrevin, rab3a, and rab5 beads but to a smaller extend than Vti1a. It is known that Vti1b is a late endosome SNARE protein; - Recombinant endobrevin (Vamp8), syntaxin 7, syntaxin 8 and vti1b (each lacking their transmembrane domain) form protein complexes (PMID:11101518). - Crystal structure of an endosomal SNARE core complex containing four SNAREs: syntaxin 7, syntaxin 8, vti1b and endobrevin/VAMP-8 (PMID:11786915). Taken together, Vti1b localization to presynaptic endosomal structures is inferred. Based on the known transmembrane topology of this protein, "integral component of ... membrane" term was selected.. Experimental description: Results, Figure 8 legend: "Vti1a-β was found on immunoisolated synaptic vesicles and endosomes. A 50,000 × g supernatant of rat brain homogenate was incubated with antibodies against synaptobrevin" antibody: "Antibodies. Antisera were raised in rabbits against a fusion protein containing GST and the amino acids 1-207 of mouse Vti1b (pBK9)"

Annotated activities:
1. activity of Vti1b [author statement without traceable support, cell fractionation, immunodetection assay, qualitative western immunoblotting: PMID 10908612]
   occurs in: presynaptic endosome membrane [PMID 10908612]

Gene products: Vti1b